MNXR136624: rll_552

Reaction: PMF [side 1] + nicotinamide [side 1] = PMF [side 2] + nicotinamide [side 2]
Mass and charge balanced. Transport between compartments.
Compounds:
- PMF (MNXM01; mnx:PMF), H, charge 1, SMILES [H+]
- nicotinamide (MNXM216; chebi:17154), C6H6N2O, charge 0, SMILES NC(=O)C1=CC=CN=C1

The same reaction in each source database:
- ModelSEED rxn11334 (rll_552): H+ [outside] + Nicotinamide [outside] = H+ [inside] + Nicotinamide [inside]
- VMH NCAMt2r: h [cytosol] + Nicotinamide [cytosol] => h [extracellular] + Nicotinamide [extracellular]
- VMH NCAMt2rpp: h [cytosol] + Nicotinamide [cytosol] => h [periplasm] + Nicotinamide [periplasm]
